# bifunctional UDP-N-acetylglucosamine pyrophosphorylase / glucosamine-1-phosphate N-acetyltransferase
KEGG ortholog K04042
Symbol: glmU
EC: 2.7.7.23, 2.3.1.157

Reactions catalysed
UTP + N-Acetyl-alpha-D-glucosamine 1-phosphate <=> Diphosphate + UDP-N-acetyl-alpha-D-glucosamine (R00416)
Acetyl-CoA + alpha-D-Glucosamine 1-phosphate <=> CoA + N-Acetyl-alpha-D-glucosamine 1-phosphate (R05332)

Pathways
Amino sugar and nucleotide sugar metabolism (map00520)
O-Antigen nucleotide sugar biosynthesis (map00541)
Metabolic pathways (map01100)
Biosynthesis of nucleotide sugars (map01250)

Modules
UDP-GlcNAc biosynthesis, prokaryotes, Fru-6P => UDP-GlcNAc (M00909)
UDP-MurNAc biosynthesis, Fru-6P => UDP-MurNAc (M00995)

Functional classification
Enzymes > 2. Transferases > 2.3  Acyltransferases > 2.3.1  Transferring groups other than aminoacyl groups > 2.3.1.157  glucosamine-1-phosphate N-acetyltransferase
Enzymes > 2. Transferases > 2.7  Transferring phosphorus-containing groups > 2.7.7  Nucleotidyltransferases > 2.7.7.23  UDP-N-acetylglucosamine diphosphorylase

Genes in model organisms
Escherichia coli K-12 MG1655: glmU
Bacillus subtilis subsp. subtilis 168: glmU
Mycobacterium tuberculosis H37Rv: glmU
Pseudomonas aeruginosa PAO1: glmU
Synechocystis sp. PCC 6803: glmU

Cross-references
COG: COG1207
GO: 0003977 0019134

References
Gehring AM et al. Acetyltransfer precedes uridylyltransfer in the formation of UDP-N-acetylglucosamine in separable active sites of the bifunctional GlmU protein of Escherichia coli. Biochemistry 35:579-85 (1996) PMID:8555230
